Characterised fungal biosynthetic genes: panepoxydone (FunBGCs)

Organism: Panus rudis CGMCC 5.34

Genes, in cluster order
- panB (WJQ78188.1; 894 aa, +): hypothetical protein PanB

References: PMID 37852936